Pathway figure: Metarhizium anisopliae SM021 effects on rice metabolic pathways under Pb, NP and PbNP stress
Paper: Metarhizium anisopliae Mitigates the Phytotoxicity of Lead and Nanoplastics on Rice by Modifying Physiological, Transcriptomic, Metabolomic Activities, and Soil Microbiome. Jing Peng, et al. Adv Sci (Weinh). 2026 Apr;13(21). PMC13073243, F6
Candidate Homo sapiens genes, from OCR of the figure and alias matching: ABCB1, ABCG2

Caption: Effects of M. anisopliae SM021 inoculation on major metabolic pathways in rice under Pb, NP, and PbNP stress. (A) biosynthesis of various plant secondary metabolites, (B) Purine metabolism, (C) Flavonoid biosynthesis, and (D) ABC transporters. Circles represent different metabolites, boxs represent different genes. Color intensity shows up‐/down‐regulation of DEGs/DAMs (red = upregulated, green = downregulated)
